MNXR201640: reaction in the MetaNetX namespace

Reaction: GMP + NAD(+) = H(+) + nicotinamide + N(2)-(ADP-D-ribosyl)-GMP
Mass and charge balanced.
Compounds:
- GMP (MNXM1101285; chebi:58115), C10H12N5O8P, charge -2, SMILES NC1=NC2=C(N=CN2[C@@H]2O[C@H](COP(=O)([O-])[O-])[C@@H](O)[C@H]2O)C(=O)N1
- NAD(+) (MNXM8; chebi:57540), C21H26N7O14P2, charge -1, SMILES NC(=O)C1=CC=C[N+]([C@@H]2O[C@H](COP(=O)([O-])OP(=O)([O-])OC[C@H]3O[C@@H](N4C=NC5=C4N=CN=C5N)[C@H](O)[C@@H]3O)[C@@H](O)[C@H]2O)=C1
- H(+) (MNXM1; mnx:PROTON), H, charge 1, SMILES [H+]
- nicotinamide (MNXM216; chebi:17154), C6H6N2O, charge 0, SMILES NC(=O)C1=CC=CN=C1
- N(2)-(ADP-D-ribosyl)-GMP (MNXM746812; chebi:142717), C25H31N10O21P3, charge -4, SMILES NC1=NC=NC2=C1N=CN2[C@@H]1O[C@H](COP(=O)([O-])OP(=O)([O-])OC[C@H]2OC(NC3=NC4=C(N=CN4[C@@H]4O[C@H](COP(=O)([O-])[O-])[C@@H](O)[C@H]4O)C(=O)N3)[C@H](O)[C@@H]2O)[C@@H](O)[C@H]1O

The same reaction in each source database:
- Rhea 71883: GMP + NAD(+) = N(2)-(ADP-D-ribosyl)-GMP + nicotinamide + H(+)
